Curated chemical-gene interactions, Comparative Toxicogenomics Database
Organism: Homo sapiens

Interactions in context:
- AGT protein modified form promotes the reaction [Phenylephrine results in increased abundance of the compound] (PMID 16794485)
- AGT protein results in increased abundance of the compound (PMID 1337236)
- Carvedilol inhibits the reaction [AGT protein modified form promotes the reaction [Phenylephrine results in increased abundance of the compound]] (PMID 16794485)
- Progesterone inhibits the reaction [AGT protein results in increased abundance of the compound] (PMID 1337236)
- [Taurolithocholic Acid binds to and affects the activity of CHRM3 protein] which results in increased abundance of the compound (PMID 12379313)
- CXCL1 protein results in increased abundance of the compound (PMID 14505796)
- CXCL8 protein results in increased abundance of the compound (PMID 14505796)
- EGF protein promotes the reaction [PLCG2 protein mutant form results in increased chemical synthesis of the compound] (PMID 27542411)
- EGF protein promotes the reaction [PLCG2 protein results in increased chemical synthesis of the compound] (PMID 27542411)
- 2-(1-(3-dimethylaminopropyl)-5-methoxyindol-3-yl)-3-(1H-indol-3-yl)maleimide promotes the reaction [GRP protein modified form results in increased chemical synthesis of the compound] (PMID 18313772)
- bisindolylmaleimide I promotes the reaction [GRP protein modified form results in increased chemical synthesis of the compound] (PMID 18313772)
- Go 6976 promotes the reaction [GRP protein modified form results in increased chemical synthesis of the compound] (PMID 18313772)
- GRP protein modified form results in increased chemical synthesis of the compound (PMID 18313772)
- Ro 31-8220 promotes the reaction [GRP protein modified form results in increased chemical synthesis of the compound] (PMID 18313772)
- rottlerin promotes the reaction [GRP protein modified form results in increased chemical synthesis of the compound] (PMID 18313772)
- Staurosporine promotes the reaction [GRP protein modified form results in increased chemical synthesis of the compound] (PMID 18313772)
- Tetradecanoylphorbol Acetate inhibits the reaction [GRP protein modified form results in increased chemical synthesis of the compound] (PMID 18313772)
- 2-(1-(3-dimethylaminopropyl)-5-methoxyindol-3-yl)-3-(1H-indol-3-yl)maleimide affects the reaction [NTS protein results in increased chemical synthesis of the compound] (PMID 18313772)
- bisindolylmaleimide I affects the reaction [NTS protein results in increased chemical synthesis of the compound] (PMID 18313772)
- Go 6976 promotes the reaction [NTS protein results in increased chemical synthesis of the compound] (PMID 18313772)
- NTS protein results in increased chemical synthesis of the compound (PMID 18313772)
- PRKCD protein promotes the reaction [NTS protein results in increased chemical synthesis of the compound] (PMID 18313772)
- PRKCE protein promotes the reaction [NTS protein results in increased chemical synthesis of the compound] (PMID 18313772)
- Ro 31-8220 affects the reaction [NTS protein results in increased chemical synthesis of the compound] (PMID 18313772)
- rottlerin affects the reaction [NTS protein results in increased chemical synthesis of the compound] (PMID 18313772)
- Staurosporine promotes the reaction [NTS protein results in increased chemical synthesis of the compound] (PMID 18313772)
- Tetradecanoylphorbol Acetate inhibits the reaction [NTS protein results in increased chemical synthesis of the compound] (PMID 18313772)
- [PDGFB protein binds to PDGFB protein] which results in increased chemical synthesis of the compound (PMID 9581680)
- Quercetin inhibits the reaction [[PDGFB protein binds to PDGFB protein] which results in increased chemical synthesis of the compound] (PMID 9581680)
- Resveratrol inhibits the reaction [[PDGFB protein binds to PDGFB protein] which results in increased chemical synthesis of the compound] (PMID 9581680)
- PLCG1 protein mutant form results in increased chemical synthesis of the compound (PMID 27542411)
- PLCG1 protein results in increased chemical synthesis of the compound (PMID 27542411)
- [RAC2 protein mutant form binds to and results in increased activity of PLCG1 protein mutant form] which results in increased chemical synthesis of the compound (PMID 27542411)
- [RAC2 protein mutant form binds to and results in increased activity of PLCG1 protein] which results in increased chemical synthesis of the compound (PMID 27542411)
- Calcium promotes the reaction [PLCG2 protein mutant form results in increased chemical synthesis of the compound] (PMID 27542411)
- Calcium promotes the reaction [PLCG2 protein results in increased chemical synthesis of the compound] (PMID 27542411)
- EHT 1864 inhibits the reaction [PLCG2 protein mutant form results in increased chemical synthesis of the compound] (PMID 27542411)
- [Guanosine 5'-O-(3-Thiotriphosphate) co-treated with RAC2 protein] promotes the reaction [PLCG2 protein mutant form results in increased chemical synthesis of the compound] (PMID 27542411)
- [Guanosine 5'-O-(3-Thiotriphosphate) co-treated with RAC2 protein] promotes the reaction [PLCG2 protein results in increased chemical synthesis of the compound] (PMID 27542411)
- PLCG2 protein mutant form results in increased chemical synthesis of the compound (PMID 27542411)
- [PLCG2 protein mutant form results in increased susceptibility to RAC2 protein mutant form] which results in increased chemical synthesis of the compound (PMID 27542411)
- [PLCG2 protein mutant form results in increased susceptibility to RAC2 protein] which results in increased chemical synthesis of the compound (PMID 27542411)
- PLCG2 protein results in increased chemical synthesis of the compound (PMID 27542411)
- [RAC2 protein binds to and results in increased activity of PLCG2 protein mutant form] which results in increased chemical synthesis of the compound (PMID 27542411)
- [[RAC2 protein co-treated with Guanosine 5'-O-(3-Thiotriphosphate)] results in increased activity of PLCG2 protein] which results in increased chemical synthesis of the compound (PMID 25903139)
- [RAC2 protein mutant form binds to and results in increased activity of PLCG2 protein mutant form] which results in increased chemical synthesis of the compound (PMID 27542411)
- [RAC2 protein mutant form binds to and results in increased activity of PLCG2 protein] which results in increased chemical synthesis of the compound (PMID 27542411)
- [RAC2 protein mutant form results in increased activity of PLCG2 protein] which results in increased chemical synthesis of the compound (PMID 25903139)
- [VAV1 protein mutant form binds to and results in increased activity of PLCG2 protein mutant form] which results in increased chemical synthesis of the compound (PMID 27542411)
- [Dinoprostone binds to and results in increased activity of PTGER1 protein] which results in increased abundance of the compound (PMID 20335389)

Compound: Inositol Phosphates (MeSH D007295)
